Chinese cinnamon Drug Metabolism (SMP0130302)

Organism: Homo sapiens
Category: Metabolite Pathway / Metabolic

Compounds and other labels in the diagram:
Amino acids; Protein